Atmin (MGI:MGI:2682328)
Organism: Mus musculus
Type: Gene Ontology causal activity model

Annotated activities:
- Atmin acts causally upstream of or within positive regulation of non-motile cilium assembly (occurs in limb bud) [PMID 25294941]
- Atmin acts causally upstream of or within motile cilium assembly (occurs in node) [PMID 25294941]
- Atmin acts causally upstream of or within positive regulation of non-motile cilium assembly (occurs in neural tube) [PMID 25294941]
- Atmin acts causally upstream of or within positive regulation of gene expression (input Dynll1) [PMID 25294941]
- Atmin acts causally upstream of or within positive regulation of non-motile cilium assembly (occurs in kidney medulla collecting duct epithelial cell) [PMID 25294941]